Organism: Caenorhabditis elegans

Sub-pathway: (R)-mevalonate from acetyl-CoA
Step 2 of 3: Hydroxymethylglutaryl-CoA synthase, gene hmgs-1, UniProt P54871, EC 2.3.3.10
  acetoacetyl-CoA + acetyl-CoA + H2O = (3S)-3-hydroxy-3-methylglutaryl-CoA + CoA + H(+) [RHEA:10188]

Pathway: (R)-mevalonate biosynthesis (metabolic intermediate biosynthesis) in Caenorhabditis elegans.
